MNXR169949: reaction in the MetaNetX namespace

Reaction: UDP + H(+) + 16alpha,17alpha-estriol 3-O-(beta-D-glucuronate) = UDP-alpha-D-glucuronate + 16alpha,17alpha-estriol
Mass and charge balanced.
Compounds:
- UDP (MNXM1102128; chebi:58223), C9H11N2O12P2, charge -3, SMILES O=C1C=CN([C@@H]2O[C@H](COP(=O)([O-])OP(=O)([O-])[O-])[C@@H](O)[C@H]2O)C(=O)N1
- H(+) (MNXM1; mnx:PROTON), H, charge 1, SMILES [H+]
- 16alpha,17alpha-estriol 3-O-(beta-D-glucuronate) (MNXM745089; chebi:136882), C24H31O9, charge -1, SMILES C[C@]12CC[C@@H]3C4=CC=C(O[C@@H]5O[C@H](C(=O)[O-])[C@@H](O)[C@H](O)[C@H]5O)C=C4CC[C@H]3[C@@H]1C[C@@H](O)[C@H]2O
- UDP-alpha-D-glucuronate (MNXM1104890; chebi:58052), C15H19N2O18P2, charge -3, SMILES O=C1C=CN([C@@H]2O[C@H](COP(=O)([O-])OP(=O)([O-])O[C@H]3O[C@H](C(=O)[O-])[C@@H](O)[C@H](O)[C@H]3O)[C@@H](O)[C@H]2O)C(=O)N1
- 16alpha,17alpha-estriol (MNXM734383; chebi:42156), C18H24O3, charge 0, SMILES C[C@]12CC[C@@H]3C4=CC=C(O)C=C4CC[C@H]3[C@@H]1C[C@@H](O)[C@H]2O

The same reaction in each source database:
- Rhea 52924: 16alpha,17alpha-estriol + UDP-alpha-D-glucuronate = 16alpha,17alpha-estriol 3-O-(beta-D-glucuronate) + UDP + H(+)
